Organism: Escherichia coli K-12 MG1655
EC: 2.1.1.34
Location: Cytoplasm (Potential)
General function: Involved in tRNA (guanosine-2'-O-)-methyltransferase activity
Specific function: Specifically methylates guanosine-18 in various tRNAs

Metabolites:
S-Adenosylhomocysteine

Gene Ontology:
Function: binding; catalytic activity; methyltransferase activity; nucleic acid binding; RNA binding; RNA methyltransferase activity; transferase activity; transferase activity, transferring one-carbon groups
Process: cellular macromolecule metabolic process; macromolecule metabolic process; metabolic process; RNA metabolic process; RNA processing

References:
PMID 9278503, PMID 7686882, PMID 16738553, PMID 8265370, PMID 9321663, PMID 2549050, PMID 2005134

Protein: tRNA guanosine-2'-O-methyltransferase (trmH, b3651, UniProt P0AGJ2); also called tRNA [Gm18] methyltransferase